Equation: sn-glycero-3-phospho-1D-myo-inositol + H2O = myo-inositol + sn-glycerol 3-phosphate + H(+)
Left side:
- sn-glycero-3-phospho-1D-myo-inositol [1-(sn-glycero-3-O-phosphonato)-1D-myo-inositol]: CHEBI:58444; formula C9H18O11P, charge -1; SMILES O=P([O-])(OC[C@H](O)CO)O[C@@H]1[C@H](O)[C@H](O)[C@@H](O)[C@H](O)[C@H]1O
- H2O [water]: CHEBI:15377; formula H2O, charge 0; SMILES O
Right side:
- myo-inositol: CHEBI:17268; formula C6H12O6, charge 0; SMILES O[C@H]1[C@H](O)[C@@H](O)[C@H](O)[C@@H](O)[C@H]1O
- sn-glycerol 3-phosphate [sn-glycerol 3-phosphate(2−)]: CHEBI:57597; formula C3H7O6P, charge -2; SMILES O=P([O-])([O-])OC[C@H](O)CO
- H(+) [hydron]: CHEBI:15378; formula H, charge 1; SMILES [H+]
Reaction SMILES (left to right): O=P([O-])(OC[C@H](O)CO)O[C@@H]1[C@H](O)[C@H](O)[C@@H](O)[C@H](O)[C@H]1O.[H]O[H]>>O[C@H]1[C@H](O)[C@@H](O)[C@H](O)[C@@H](O)[C@H]1O.O=P([O-])([O-])OC[C@H](O)CO.[H+]
Status: approved, chemically balanced.

Enzymes curated in Swiss-Prot (5 proteins, 5 organisms):
- Rattus norvegicus (Rat): Gde1 (Q9JL55; physiological direction left-to-right; experimental; PMID:12576545)
- Bos taurus (Bovine): GDE1 (Q3T0T0; physiological direction left-to-right; by similarity)
- Homo sapiens (Human): GDE1 (Q9NZC3; physiological direction left-to-right; by similarity)
- Mus musculus (Mouse): Gde1 (Q9JL56; physiological direction left-to-right; by similarity)
- Saccharomyces cerevisiae (strain ATCC 204508 / S288c) (Baker's yeast): GDE1 (Q02979; physiological direction left-to-right; curator inference; PMID:16172116)

Literature: PMID:12576545, PMID:40550

Enzyme classification: EC 3.1.4.44, glycerophosphoinositol glycerophosphodiesterase
Gene Ontology function: GO:0047395 glycerophosphoinositol glycerophosphodiesterase activity
Cross-references: MetaCyc 3.1.4.44-RXN; Reactome R-HSA-6813740.2; KEGG R01193
Rhea entry RHEA:16501.
